Curated chemical-gene interactions, Comparative Toxicogenomics Database
Organism: organism not stated

The compound results in increased activity of protein:
- SMPD1 (PMID 20061541)

Compound: bis(monoacylglyceryl)phosphate (MeSH C012786)
